Peptidoglycan polymer (n-1 subunits) (cpd15666) in ModelSEED biochemistry

formula C40H63N8O21R, charge -2, mass 992.0

Formed in:
- 0.0145 tcam + 0.453 Peptidoglycan polymer (n subunits) + 0.016 glycerol teichoic acid (n=45), linked, unsubstituted + 0.0112 glycerol teichoic acid (n=45), linked, D-ala substituted + 0.00808 glycerol teichoic acid (n=45), linked, glucose substituted <=> Cell wall of B. subtilis + 0.48828 Peptidoglycan polymer (n-1 subunits) (rxn10198)
- 0.000129 lipopolysaccharide (Ecoli) + 0.000505 Peptidoglycan polymer (n subunits) <=> 0.000505 Peptidoglycan polymer (n-1 subunits) + Gram negative cell wall (rxn11922)
- 1.25e-05 tcam + 0.000168 Peptidoglycan polymer (n subunits) + 1.99e-05 glycerol teichoic acid (n=45), linked, unsubstituted + 1.44e-05 glycerol teichoic acid (n=45), linked, D-ala substituted + 1.07e-05 glycerol teichoic acid (n=45), linked, glucose substituted + 0.167 Lipoteichoic acid content <=> 0.000213 Peptidoglycan polymer (n-1 subunits) + Gram positive cell wall (rxn11923)
Consumed in:
- Prenol-45n teichoic acid + Peptidoglycan polymer (n-1 subunits) <=> H+ + Undecaprenylphosphate + glycerol teichoic acid (n=45), linked, unsubstituted (rxn10194, EC 3.6.3.40)
- Prenol-45n teichoic acid-glucose substituted + Peptidoglycan polymer (n-1 subunits) <=> H+ + Undecaprenylphosphate + glycerol teichoic acid (n=45), linked, glucose substituted (rxn10195, EC 3.6.3.40)
- Prenol-45n teichoic acid-alanine substituted + Peptidoglycan polymer (n-1 subunits) <=> H+ + Undecaprenylphosphate + glycerol teichoic acid (n=45), linked, D-ala substituted (rxn10196, EC 3.6.3.40)
- Undecaprenyl-diphospho-N-acetylmuramoyl--N-acetylglucosamine-L-ala-D-glu-meso-2-6-diaminopimeloyl-D-ala-D-ala + Peptidoglycan polymer (n-1 subunits) <=> H+ + Bactoprenyl diphosphate + Peptidoglycan polymer (n subunits) (rxn10199)